Organism: Psychromonadaceae/Aeromonadales
Source: RegPrecise 3
Regulator type: Transcription factor
Regulation mode: repressor
Genomes: Aeromonas hydrophila subsp. hydrophila ATCC 7966 (23 genes); Aeromonas salmonicida subsp. salmonicida A449 (22 genes)
Most common sites: CCTTACCCAAACGTCAAC, ATTGACGTTAACGTAAAC, GTTAACGTAAACGTGATA, GTTTACGTTAGCGTAAAC, GTTAGCGTAAACGTAAAT, GTTTACGTAAACGTAAAG

Regulated gene orthologs, most conserved first:
- ivdA (3-ketoacyl-CoA thiolase [isoleucine degradation] (EC 2.3.1.16)): 2 of 2 genomes (AHA_2143, ASA_2159)
- prpB (Methylisocitrate lyase (EC 4.1.3.30)): 2 of 2 genomes (AHA_2265, ASA_2041)
- prpC (2-methylcitrate synthase (EC 2.3.3.5)): 2 of 2 genomes (AHA_2266, ASA_2040)
- prpD (2-methylcitrate dehydratase (EC 4.2.1.79)): 2 of 2 genomes (AHA_2267, ASA_2039)
- ivdB (Methylmalonate-semialdehyde dehydrogenase (EC 1.2.1.27)): 2 of 2 genomes (AHA_2079, ASA_1913)
- ivdC (Branched-chain acyl-CoA dehydrogenase (EC 1.3.99.12)): 2 of 2 genomes (AHA_2080, ASA_1914)
- ivdD (3-hydroxyisobutyryl-CoA hydrolase (EC 3.1.2.4)): 2 of 2 genomes (AHA_2081, ASA_1915)
- ivdE (Enoyl-CoA hydratase/isomerase family protein): 2 of 2 genomes (AHA_2082, ASA_1916)
- ivdF (3-hydroxyisobutyrate dehydrogenase (EC 1.1.1.31)): 2 of 2 genomes (AHA_2083, ASA_1917)
- ivdG (3-hydroxyacyl-CoA dehydrogenase [isoleucine degradation] (EC 1.1.1.35)): 2 of 2 genomes (AHA_2084, ASA_1918)
- etfB (Electron transfer flavoprotein, beta subunit): 2 of 2 genomes (AHA_1976, ASA_1856)
- etfA (Electron transfer flavoprotein, alpha subunit): 2 of 2 genomes (AHA_1977, ASA_1857)
- etfD (Electron transfer flavoprotein-ubiquinone oxidoreductase (EC 1.5.5.1)): 2 of 2 genomes (AHA_1975, ASA_1855)
- liuA (Isovaleryl-CoA dehydrogenase (EC 1.3.99.10)): 2 of 2 genomes (AHA_2078, ASA_1912)
- liuB (Methylcrotonyl-CoA carboxylase carboxyl transferase subunit (EC 6.4.1.4)): 2 of 2 genomes (AHA_2077, ASA_1911)
- liuC (Methylglutaconyl-CoA hydratase (EC 4.2.1.18)): 2 of 2 genomes (AHA_2076, ASA_1910)
- liuD (Methylcrotonyl-CoA carboxylase biotin-containing subunit (EC 6.4.1.4)): 2 of 2 genomes (AHA_2075, ASA_1909)
- liuE (Hydroxymethylglutaryl-CoA lyase (EC 4.1.3.4)): 2 of 2 genomes (AHA_2074, ASA_1908)
- liuR1 (Predicted transcriptional regulator LiuR of leucine degradation pathway, MerR family): 2 of 2 genomes (AHA_2073, ASA_1907)
- liuR2 (Predicted transcriptional regulator LiuR of leucine degradation pathway, MerR family): 2 of 2 genomes (AHA_2141, ASA_2160)

Regulog: LiuR - Psychromonadaceae/Aeromonadales
Biological process: Branched-chain amino acid degradation
Regulator family: MerR
